EC 1.3.1.43: arogenate dehydrogenase

Reaction catalysed:
- L-arogenate + NAD(+) = L-tyrosine + CO2 + NADH
Other names: arogenic dehydrogenase; cyclohexadienyl dehydrogenase; L-arogenate:NAD(+) oxidoreductase; pretyrosine dehydrogenase
Comments:
- Arogenate dehydrogenases may utilize NAD(+) (EC 1.3.1.43), NADP(+) (EC 1.3.1.78), or both (EC 1.3.1.79).
- NAD(+)-specific enzymes have been reported from some bacteria and plants.
- Some enzymes also possess the activity of EC 1.3.1.12.
Class: Oxidoreductases (EC 1.-.-.-) > Acting on the CH-CH group of donors (EC 1.3.-.-) > With NAD(+) or NADP(+) as acceptor (EC 1.3.1.-)
Rhea reactions: L-arogenate + NAD(+) = L-tyrosine + CO2 + NADH (RHEA:12256)
Pathways recorded on its proteins:
- Amino-acid biosynthesis; L-tyrosine biosynthesis; (4-hydroxyphenyl)pyruvate from prephenate (NAD(+) route) (1)
- Amino-acid biosynthesis; L-tyrosine biosynthesis; L-tyrosine from L-arogenate (NAD(+) route) (1)

Swiss-Prot proteins (1 in 1 organisms):
- Zymomonas mobilis subsp. mobilis (strain ATCC 31821 / ZM4 / CP4): tyrC (Q04983)
